Capn5 (MGI:MGI:1100859)
GO-CAM causal activity model. Organism: Mus musculus.

Other statements:
- Capn5 (located in synapse) [sequence orthology: GO_REF:0000008]